Left side:
- D-serine [D-serine zwitterion] (inside): CHEBI:35247; formula C3H7NO3, charge 0; SMILES [NH3+][C@H](CO)C(=O)[O-]
- L-alanine [L-alanine zwitterion] (outside): CHEBI:57972; formula C3H7NO2, charge 0; SMILES C[C@H]([NH3+])C(=O)[O-]
- Na(+) [sodium(1+)] (outside): CHEBI:29101; formula Na, charge 1; SMILES [Na+]
Right side:
- D-serine [D-serine zwitterion] (outside): CHEBI:35247; formula C3H7NO3, charge 0; SMILES [NH3+][C@H](CO)C(=O)[O-]
- L-alanine [L-alanine zwitterion] (inside): CHEBI:57972; formula C3H7NO2, charge 0; SMILES C[C@H]([NH3+])C(=O)[O-]
- Na(+) [sodium(1+)] (inside): CHEBI:29101; formula Na, charge 1; SMILES [Na+]
Reaction SMILES (left to right): [NH3+][C@H](CO)C(=O)[O-].C[C@H]([NH3+])C(=O)[O-].[Na+]>>[NH3+][C@H](CO)C(=O)[O-].C[C@H]([NH3+])C(=O)[O-].[Na+]
Status: approved, transport across a membrane, chemically balanced.

Enzymes curated in Swiss-Prot (9 proteins, 6 organisms):
- Homo sapiens (Human): SLC1A4, Neutral amino acid transporter A (P43007; experimental; PMID:27272177); SLC1A5, Neutral amino acid transporter B(0) (Q15758; experimental; PMID:17094966, PMID:27272177)
- Bos taurus (Bovine): SLC1A4, Neutral amino acid transporter A (A2VDL4; by similarity); SLC1A5, Neutral amino acid transporter B(0) (Q95JC7; by similarity)
- Macaca fascicularis (Crab-eating macaque) (Cynomolgus monkey): SLC1A5, Neutral amino acid transporter B(0) (Q4R8W8; by similarity)
- Mus musculus (Mouse): Slc1a4, Neutral amino acid transporter A (O35874; by similarity); Slc1a5, Neutral amino acid transporter B(0) (P51912; by similarity)
- Oryctolagus cuniculus (Rabbit): SLC1A5, Neutral amino acid transporter B(0) (O19105; by similarity)
- Rattus norvegicus (Rat): Slc1a5, Neutral amino acid transporter B(0) (D3ZJ25; by similarity)

Literature: PMID:17094966

These participants make up RHEA:75311: D-serine(in) + L-alanine(out) + Na(+)(out) = D-serine(out) + L-alanine(in) + Na(+)(in)
